caffeic acid phenethyl ester
Mus musculus, Comparative Toxicogenomics Database, MeSH C055494

Caffeic acid phenethyl ester results in decreased expression of protein:
- Lep, Retn, Tnf (PMID 21467634)
- Ctnnb1 (PMID 10783313)
- Mmp9 (PMID 20433813)

Caffeic acid phenethyl ester results in decreased expression of mRNA:
- Irs1, Lep, Pparg (PMID 21467634)

Caffeic acid phenethyl ester results in increased expression of protein:
- Col18a1 (PMID 20433813)
- Hmox1 (PMID 23942037)

Interactions in context:
- caffeic acid phenethyl ester inhibits the reaction [AIMP1 protein results in increased expression of IL12B mRNA] (PMID 16365417)
- caffeic acid phenethyl ester inhibits the reaction [Carbon Tetrachloride results in increased activity of ALPL protein] (PMID 18436364)
- [caffeic acid phenethyl ester co-treated with Dietary Fats] results in decreased expression of ATF6 mRNA (PMID 28223344)
- GW 4064 inhibits the reaction [[caffeic acid phenethyl ester co-treated with Dietary Fats] results in decreased expression of ATF6 mRNA] (PMID 28223344)
- caffeic acid phenethyl ester inhibits the reaction [Cadmium Chloride results in decreased expression of BCL2 protein] (PMID 34743973)
- caffeic acid phenethyl ester inhibits the reaction [Cadmium Chloride results in increased expression of and results in increased activity of CASP3 protein] (PMID 34743973)
- caffeic acid phenethyl ester inhibits the reaction [Carbon Tetrachloride results in increased activity of CASP3 protein] (PMID 18436364)
- caffeic acid phenethyl ester inhibits the reaction [Carbon Tetrachloride results in increased activity of CASP8 protein] (PMID 18436364)
- caffeic acid phenethyl ester inhibits the reaction [Cadmium Chloride results in increased expression of and results in increased activity of CASP9 protein] (PMID 34743973)
- caffeic acid phenethyl ester inhibits the reaction [Bleomycin results in decreased expression of CAT protein] (PMID 23570914)
- caffeic acid phenethyl ester inhibits the reaction [Carbon Tetrachloride results in decreased activity of CAT protein] (PMID 18436364)
- [caffeic acid phenethyl ester co-treated with Dietary Fats] results in decreased expression of CERS2 mRNA (PMID 28223344)
- GW 4064 inhibits the reaction [[caffeic acid phenethyl ester co-treated with Dietary Fats] results in decreased expression of CERS2 mRNA] (PMID 28223344)
- NR1H4 protein affects the reaction [[caffeic acid phenethyl ester co-treated with Dietary Fats] results in decreased expression of CERS2 mRNA] (PMID 28223344)
- [caffeic acid phenethyl ester co-treated with Dietary Fats] results in decreased expression of CERS4 mRNA (PMID 28223344)
- GW 4064 inhibits the reaction [[caffeic acid phenethyl ester co-treated with Dietary Fats] results in decreased expression of CERS4 mRNA] (PMID 28223344)
- NR1H4 protein affects the reaction [[caffeic acid phenethyl ester co-treated with Dietary Fats] results in decreased expression of CERS4 mRNA] (PMID 28223344)
- [caffeic acid phenethyl ester co-treated with Dietary Fats] results in increased activity of CS protein (PMID 28223344)
- [caffeic acid phenethyl ester co-treated with Dietary Fats] results in increased expression of CS mRNA (PMID 28223344)
- NR1H4 protein affects the reaction [[caffeic acid phenethyl ester co-treated with Dietary Fats] results in increased activity of CS protein] (PMID 28223344)
- NR1H4 protein affects the reaction [[caffeic acid phenethyl ester co-treated with Dietary Fats] results in increased expression of CS mRNA] (PMID 28223344)
- caffeic acid phenethyl ester inhibits the reaction [CYP2E1 protein results in increased hydroxylation of aniline] (PMID 18436364)
- [caffeic acid phenethyl ester co-treated with Dietary Fats] results in decreased expression of DDIT3 mRNA (PMID 28223344)
- GW 4064 inhibits the reaction [[caffeic acid phenethyl ester co-treated with Dietary Fats] results in decreased expression of DDIT3 mRNA] (PMID 28223344)
- NR1H4 protein affects the reaction [[caffeic acid phenethyl ester co-treated with Dietary Fats] results in decreased expression of DDIT3 mRNA] (PMID 28223344)
- [caffeic acid phenethyl ester co-treated with Dietary Fats] results in decreased expression of DEGS2 mRNA (PMID 28223344)
- GW 4064 inhibits the reaction [[caffeic acid phenethyl ester co-treated with Dietary Fats] results in decreased expression of DEGS2 mRNA] (PMID 28223344)
- NR1H4 protein affects the reaction [[caffeic acid phenethyl ester co-treated with Dietary Fats] results in decreased expression of DEGS2 mRNA] (PMID 28223344)
- caffeic acid phenethyl ester inhibits the reaction [Carbon Tetrachloride results in increased expression of FAS protein] (PMID 18436364)
- caffeic acid phenethyl ester inhibits the reaction [Carbon Tetrachloride results in increased expression of FASL protein] (PMID 18436364)
- [caffeic acid phenethyl ester co-treated with Dietary Fats] results in decreased expression of FGF15 mRNA (PMID 28223344)
- GW 4064 inhibits the reaction [[caffeic acid phenethyl ester co-treated with Dietary Fats] results in decreased expression of FGF15 mRNA] (PMID 28223344)
- caffeic acid phenethyl ester inhibits the reaction [Bleomycin results in decreased expression of GCLC protein] (PMID 23570914)
- [caffeic acid phenethyl ester co-treated with Dietary Fats] results in decreased expression of HSPA5 mRNA (PMID 28223344)
- GW 4064 inhibits the reaction [[caffeic acid phenethyl ester co-treated with Dietary Fats] results in decreased expression of HSPA5 mRNA] (PMID 28223344)
- NR1H4 protein affects the reaction [[caffeic acid phenethyl ester co-treated with Dietary Fats] results in decreased expression of HSPA5 mRNA] (PMID 28223344)
- [caffeic acid phenethyl ester co-treated with Dietary Fats] results in increased expression of IDH3A mRNA (PMID 28223344)
- NR1H4 protein affects the reaction [[caffeic acid phenethyl ester co-treated with Dietary Fats] results in increased expression of IDH3A mRNA] (PMID 28223344)
- [caffeic acid phenethyl ester co-treated with Dietary Fats] results in increased expression of IDH3B mRNA (PMID 28223344)
- NR1H4 protein affects the reaction [[caffeic acid phenethyl ester co-treated with Dietary Fats] results in increased expression of IDH3B mRNA] (PMID 28223344)
- [caffeic acid phenethyl ester co-treated with Dietary Fats] results in increased expression of IDH3G mRNA (PMID 28223344)
- NR1H4 protein affects the reaction [[caffeic acid phenethyl ester co-treated with Dietary Fats] results in increased expression of IDH3G mRNA] (PMID 28223344)
- caffeic acid phenethyl ester inhibits the reaction [Cadmium Chloride results in increased expression of IL1B protein] (PMID 34743973)
- caffeic acid phenethyl ester inhibits the reaction [Cadmium Chloride results in increased expression of IL6 protein] (PMID 34743973)
- [[NR1H4 protein co-treated with Dietary Fats] results in increased susceptibility to caffeic acid phenethyl ester] which results in decreased expression of INS1 protein (PMID 28223344)
- [caffeic acid phenethyl ester co-treated with Dietary Fats] results in decreased expression of ITPR1 mRNA (PMID 28223344)
- GW 4064 inhibits the reaction [[caffeic acid phenethyl ester co-treated with Dietary Fats] results in decreased expression of ITPR1 mRNA] (PMID 28223344)
- NR1H4 protein affects the reaction [[caffeic acid phenethyl ester co-treated with Dietary Fats] results in decreased expression of ITPR1 mRNA] (PMID 28223344)
- [caffeic acid phenethyl ester co-treated with Dietary Fats] results in decreased expression of ITPR2 mRNA (PMID 28223344)
- NR1H4 protein affects the reaction [[caffeic acid phenethyl ester co-treated with Dietary Fats] results in decreased expression of ITPR2 mRNA] (PMID 28223344)
- [caffeic acid phenethyl ester co-treated with Dietary Fats] results in decreased expression of MFN2 mRNA (PMID 28223344)
- GW 4064 inhibits the reaction [[caffeic acid phenethyl ester co-treated with Dietary Fats] results in decreased expression of MFN2 mRNA] (PMID 28223344)
- caffeic acid phenethyl ester inhibits the reaction [Cadmium Chloride results in decreased expression of MIR182 mRNA] (PMID 34743973)
- caffeic acid phenethyl ester inhibits the reaction [[Cadmium Chloride results in increased abundance of Cadmium] which results in increased expression of MMP3 protein] (PMID 34791780)
- caffeic acid phenethyl ester inhibits the reaction [Bleomycin results in decreased expression of NFE2L2 protein] (PMID 23570914)
- caffeic acid phenethyl ester inhibits the reaction [Zymosan results in increased activity of [NFKB1 protein binds to RELA protein]] (PMID 11259437)
- [caffeic acid phenethyl ester co-treated with Dietary Fats] results in decreased expression of NR0B2 mRNA (PMID 28223344)
- GW 4064 inhibits the reaction [[caffeic acid phenethyl ester co-treated with Dietary Fats] results in decreased expression of NR0B2 mRNA] (PMID 28223344)
- NR1H4 protein affects the reaction [[caffeic acid phenethyl ester co-treated with Dietary Fats] results in decreased expression of PACS2 mRNA] (PMID 28223344)
- NR1H4 protein affects the reaction [[caffeic acid phenethyl ester co-treated with Dietary Fats] results in decreased expression of SMPD3 mRNA] (PMID 28223344)
- NR1H4 protein affects the reaction [[caffeic acid phenethyl ester co-treated with Dietary Fats] results in decreased expression of SMPD4 mRNA] (PMID 28223344)
- NR1H4 protein affects the reaction [[caffeic acid phenethyl ester co-treated with Dietary Fats] results in decreased expression of SPTLC2 mRNA] (PMID 28223344)
- NR1H4 protein affects the reaction [[caffeic acid phenethyl ester co-treated with Dietary Fats] results in decreased expression of VDAC1 mRNA] (PMID 28223344)
- [NR1H4 protein co-treated with Dietary Fats] results in increased susceptibility to caffeic acid phenethyl ester (PMID 28223344)
- [[NR1H4 protein co-treated with Dietary Fats] results in increased susceptibility to caffeic acid phenethyl ester] which results in increased abundance of Citric Acid (PMID 28223344)
- [[NR1H4 protein co-treated with Dietary Fats] results in increased susceptibility to caffeic acid phenethyl ester] which results in increased abundance of Fumarates (PMID 28223344)
- [[NR1H4 protein co-treated with Dietary Fats] results in increased susceptibility to caffeic acid phenethyl ester] which results in increased abundance of Ketoglutaric Acids (PMID 28223344)
- [[NR1H4 protein co-treated with Dietary Fats] results in increased susceptibility to caffeic acid phenethyl ester] which results in increased abundance of malic acid (PMID 28223344)
- caffeic acid phenethyl ester inhibits the reaction [sodium arsenite results in increased expression of OLR1 protein] (PMID 24145059)
- [caffeic acid phenethyl ester co-treated with Dietary Fats] results in decreased expression of PACS2 mRNA (PMID 28223344)
- GW 4064 inhibits the reaction [[caffeic acid phenethyl ester co-treated with Dietary Fats] results in decreased expression of PACS2 mRNA] (PMID 28223344)
- [caffeic acid phenethyl ester co-treated with Dietary Fats] results in decreased activity of PC protein (PMID 28223344)
- GW 4064 inhibits the reaction [[caffeic acid phenethyl ester co-treated with Dietary Fats] results in decreased activity of PC protein] (PMID 28223344)
- [caffeic acid phenethyl ester co-treated with Dietary Fats] results in decreased expression of SLC51A mRNA (PMID 28223344)
- GW 4064 inhibits the reaction [[caffeic acid phenethyl ester co-treated with Dietary Fats] results in decreased expression of SLC51A mRNA] (PMID 28223344)
- [caffeic acid phenethyl ester co-treated with Dietary Fats] results in decreased expression of SLC51B mRNA (PMID 28223344)
- GW 4064 inhibits the reaction [[caffeic acid phenethyl ester co-treated with Dietary Fats] results in decreased expression of SLC51B mRNA] (PMID 28223344)
- [caffeic acid phenethyl ester co-treated with Dietary Fats] results in decreased expression of SMPD3 mRNA (PMID 28223344)
- GW 4064 inhibits the reaction [[caffeic acid phenethyl ester co-treated with Dietary Fats] results in decreased expression of SMPD3 mRNA] (PMID 28223344)
- [caffeic acid phenethyl ester co-treated with Dietary Fats] results in decreased expression of SMPD4 mRNA (PMID 28223344)
- GW 4064 inhibits the reaction [[caffeic acid phenethyl ester co-treated with Dietary Fats] results in decreased expression of SMPD4 mRNA] (PMID 28223344)
- [caffeic acid phenethyl ester co-treated with Dietary Fats] results in decreased expression of SPTLC2 mRNA (PMID 28223344)
- GW 4064 inhibits the reaction [[caffeic acid phenethyl ester co-treated with Dietary Fats] results in decreased expression of SPTLC2 mRNA] (PMID 28223344)
- caffeic acid phenethyl ester inhibits the reaction [Cyclosporine results in increased phosphorylation of STAT3 protein] (PMID 22155090)
- caffeic acid phenethyl ester inhibits the reaction [Cadmium Chloride results in increased expression of TLR4 protein] (PMID 34743973)
- caffeic acid phenethyl ester inhibits the reaction [Cadmium Chloride results in increased expression of TNF protein] (PMID 34743973)
- caffeic acid phenethyl ester inhibits the reaction [Okadaic Acid results in increased expression of TNF protein] (PMID 10757128)
- caffeic acid phenethyl ester inhibits the reaction [Zymosan results in increased expression of TNF mRNA] (PMID 11259437)
- caffeic acid phenethyl ester inhibits the reaction [Zymosan results in increased expression of TNF protein] (PMID 11259437)
- [caffeic acid phenethyl ester co-treated with Dietary Fats] results in decreased expression of VDAC1 mRNA (PMID 28223344)
- GW 4064 inhibits the reaction [[caffeic acid phenethyl ester co-treated with Dietary Fats] results in decreased expression of VDAC1 mRNA] (PMID 28223344)
- caffeic acid phenethyl ester inhibits the reaction [[Cadmium Chloride results in increased abundance of Cadmium] which results in increased expression of VEGFA protein] (PMID 34791780)

Effects on cell and tissue processes:
- caffeic acid phenethyl ester inhibits the reaction [Cadmium Chloride results in increased apoptotic chromosome condensation], in Spleen (PMID 34743973)
- caffeic acid phenethyl ester inhibits the reaction [[Cadmium Chloride results in increased abundance of Cadmium] which results in increased apoptotic process], in Testis (PMID 34791780)
- caffeic acid phenethyl ester inhibits the reaction [Cadmium Chloride results in increased apoptotic process], in Spleen (PMID 34743973)
- GW 4064 inhibits the reaction [[[NR1H4 protein co-treated with Dietary Fats] results in increased susceptibility to caffeic acid phenethyl ester] which results in decreased gluconeogenesis], in Liver (PMID 28223344)
- [[NR1H4 protein co-treated with Dietary Fats] results in increased susceptibility to caffeic acid phenethyl ester] which results in decreased gluconeogenesis, in Serum (PMID 28223344)
- [[NR1H4 protein co-treated with Dietary Fats] results in increased susceptibility to caffeic acid phenethyl ester] which results in decreased gluconeogenesis, in Liver (PMID 28223344)
- caffeic acid phenethyl ester inhibits the reaction [Cadmium results in decreased glutathione biosynthetic process], in Kidney (PMID 22467032)
- caffeic acid phenethyl ester inhibits the reaction [[[Cadmium Chloride results in increased abundance of Cadmium] which affects L-ascorbic acid metabolic process] which results in decreased abundance of Ascorbic Acid], in Testis (PMID 34791780)
- caffeic acid phenethyl ester results in increased positive regulation of cell death, in Microglia, Cell Line (PMID 23942037)
- caffeic acid phenethyl ester inhibits the reaction [Bleomycin affects positive regulation of cell population proliferation], in Lung, Fibroblasts, Cell Line (PMID 23570914)
- NFE2L2 protein affects the reaction [caffeic acid phenethyl ester inhibits the reaction [Bleomycin affects positive regulation of cell population proliferation]], in Lung, Fibroblasts, Cell Line (PMID 23570914)
- caffeic acid phenethyl ester inhibits the reaction [Bleomycin affects positive regulation of reactive oxygen species metabolic process], in Lung, Fibroblasts, Cell Line (PMID 23570914)
- caffeic acid phenethyl ester inhibits the reaction [Hydrogen Peroxide affects positive regulation of reactive oxygen species metabolic process], in Lung, Fibroblasts, Cell Line (PMID 23570914)
- NFE2L2 protein affects the reaction [caffeic acid phenethyl ester inhibits the reaction [Bleomycin affects positive regulation of reactive oxygen species metabolic process]], in Lung, Fibroblasts, Cell Line (PMID 23570914)
- [caffeic acid phenethyl ester co-treated with Dietary Fats] results in decreased pyruvate dehydrogenase activity, in Liver (PMID 28223344)
- GW 4064 inhibits the reaction [[caffeic acid phenethyl ester co-treated with Dietary Fats] results in decreased pyruvate dehydrogenase activity], in Liver (PMID 28223344)
- caffeic acid phenethyl ester inhibits the reaction [[Cadmium Chloride results in increased abundance of Cadmium] which results in decreased spermatogenesis], in Epididymis (PMID 34791780)
- caffeic acid phenethyl ester inhibits the reaction [[Cadmium Chloride results in increased abundance of Cadmium] which results in decreased sperm motility], in Epididymis (PMID 34791780)
